Reaction: Reduced acceptor + 3-Oxo-Delta1-steroid = 3-Oxosteroid + Acceptor
Not balanced or not checked.
Compounds:
- Reduced acceptor (MNXM1102419; keggC:C00030)
- 3-Oxo-Delta1-steroid (MNXM728768; keggC:C02941), C19H28O, charge 0, SMILES CC12CCCC1C1CCC3CC(=O)C=CC3(C)C1CC2
- 3-Oxosteroid (MNXM734940; keggC:C01876), C19H30O, charge 0, SMILES CC12CCCC1C1CCC3CC(=O)CCC3(C)C1CC2
- Acceptor (MNXM8975; keggC:C00028)

The same reaction in each source database:
- KEGG: 3-Oxosteroid + Acceptor <=> 3-Oxo-Delta1-steroid + Reduced acceptor

Names: 3-oxosteroid:(acceptor) delta1-oxidoreductase; 3-oxosteroid 1-dehydrogenase
EC numbers: 1.3.99.4 (3-oxosteroid 1-dehydrogenase)
Source identifiers: KEGG R03748
MetaNetX MNXR108395
